# MleR - Lactobacillaceae

Organism: Lactobacillaceae
Source: RegPrecise 3
Regulator type: Transcription factor
Regulation mode: activator
Genomes: Leuconostoc mesenteroides subsp. mesenteroides ATCC 8293 (3 genes); Oenococcus oeni PSU-1 (3 genes); Lactobacillus plantarum WCFS1 (3 genes); Lactobacillus acidophilus NCFM (1 genes); Pediococcus pentosaceus ATCC 25745 (3 genes); Lactobacillus sakei subsp. sakei 23K (3 genes); Lactobacillus casei ATCC 334 (3 genes); Lactobacillus salivarius subsp. salivarius UCC118 (3 genes); Lactobacillus brevis ATCC 367 (3 genes); Lactobacillus reuteri JCM 1112 (2 genes); Lactobacillus rhamnosus GG (3 genes)
Most common sites: TATAAAAATATTTTATC, GATAAAATATTTTTATA, TATAAATTTATTTTATA, TATAAAATAAATTTATA, GATAAAATTATCTTATA, TATAAGATAATTTTATC

Regulated gene orthologs, most conserved first:
- mleS (Malolactic enzyme): 11 of 11 genomes (LEUM_1005, OEOE_1564, lp_1118, LBA1075, PEPE_1617, LSA0441, LSEI_0740, LSL_1313, LVIS_2203, LAR_1441, LGG_00726)
- mleR (Malate utilization transcrtional regulator MleR, LysR family): 10 of 11 genomes (LEUM_1004, OEOE_1565, lp_1116, PEPE_1618, LSA0440, LSEI_0739, LSL_1314, LVIS_2204, LAR_1442, LGG_00725)
- mleP (L-malate permease): 9 of 11 genomes (LEUM_1006, OEOE_1563, lp_1119, PEPE_1616, LSA0442, LSEI_0741, LSL_1312, LVIS_2202, LGG_00727)

Biological process: Malate utilization
Effector: L-malate
Regulator family: LysR
